Organism: Streptococcus pneumoniae serotype 2 (strain D39 / NCTC 7466)

Sub-pathway: D-fructose 6-phosphate from N-acetylneuraminate
Step 5 of 5: Glucosamine-6-phosphate deaminase, gene nagB (SPD_1246), UniProt Q04JT5, EC 3.5.99.6
  alpha-D-glucosamine 6-phosphate + H2O = beta-D-fructose 6-phosphate + NH4(+) [RHEA:12172]
  Function: Catalyzes the reversible isomerization-deamination of glucosamine 6-phosphate (GlcN6P) to form fructose 6-phosphate (Fru6P) and ammonium ion.
  Evidence for the pathway: by sequence model

Pathway: N-acetylneuraminate degradation (amino-sugar metabolism) in Streptococcus pneumoniae serotype 2 (strain D39 / NCTC 7466).
